Regulon: OPI1 regulon
Organism: Saccharomyces cerevisiae S288c
Source: YEASTRACT+ (part 1 of 2)
Targets: 3595 genes: 5 with DNA binding evidence, 3595 with expression evidence, 5 with both
Sign: positive means that the factor raises the gene's expression
Systematic name: YHL020C
Product: transcriptional regulator OPI1

Chip-on-chip (direct evidence; Harbison 2004, PMID 15343339). Strain S288c. Condition: YPD medium; mid-log phase. Genes bound (3):
ITR1, FAS1, FAS2

ChIP (direct evidence; Kliewe 2017, PMID 27743455). Strain S288c. Condition: inositol + choline supplementation. Genes bound (2):
CHO2, INO1

ChIP (direct evidence; Kliewe 2017, PMID 28175933). Strain C13-ABY.S86. Condition: inositol+choline. Genes bound (2):
CHO2, INO1

lacZ - wt vs TF mutant (indirect evidence; Wagner 1999, PMID 10407264). Strain S288c. Condition: repressor conditions/200 µM inositol + 2 mM choline. Genes positively regulated (1):
OPI1

lacZ - wt vs TF mutant (indirect evidence; Grauslund 1999, PMID 10536147). Strain S288c. Condition: Medium 2% glucose. Genes negatively regulated (1):
GUT1

lacZ - wt vs TF mutant (indirect evidence; Oshiro 2000, PMID 11016943). Strain S288c. Condition: Inositol presence. Genes positively regulated (1):
DPP1

Northern blot - wt vs TF mutant (indirect evidence; Eiznhamer 2001, PMID 11251853). Strain S288c. Condition: grown at 30ºC in complete synthetic media containing 2% glucose (w/v) supplemented with with 75 mM inositol and 1 mM choline. Genes negatively regulated (1):
INO2

Microarray analysis - WT vs TF Deletion (indirect evidence; Santiago 2003, PMID 12871953). Strain BY4741. Condition: Grown overnight in SDI0  (1.7% yeast nitrogen base lacking inositol, 5% ammonium sulfate, and 2% dextrose), after which diluted and grown in SDI50 (SDI0 + 50 μM inositol, and 1 mM choline) at 30 °C to an absorbance of 0.7 at 600 nm. Transcription factor gene deletion. Genes positively regulated (4):
MSC2, OPT1, MMP1, CRC1

Microarray analysis - WT vs TF Deletion (indirect evidence; Santiago 2003, PMID 12871953). Strain BY4741. Condition: Grown overnight in SDI0  (1.7% yeast nitrogen base lacking inositol, 5% ammonium sulfate, and 2% dextrose), after which diluted and grown in SDI50 (SDI0 + 50 μM inositol, and 1 mM choline) at 30 °C to an absorbance of 0.7 at 600 nm. Transcription factor gene deletion. Genes negatively regulated (15):
SAM2, YEL073C, ICP55, MET13, TPO2, INO1, MHO1, OPI3, DAN1, URA10, PSD1, TPO4, SRO77, UGA2, UBX6

lacZ - wt vs TF mutant (indirect evidence; Kersting 2004, PMID 15201274). Strain S288c. Condition: inositol-depleted medium - constitutive high expression of EKI1; cells grown to mid log phase. Genes negatively regulated (1):
EKI1

Microarray analysis - wt vs TF mutant (indirect evidence; Jesch 2005, PMID 15611057). Strain S288c. Condition: Exponential-phase cells cultivated in complete synthetic medium supplemented with 75 ?M myo-inositol. Genes negatively regulated (24):
KNH1, ARP10, ITR1, SAM2, PAU10, YEL073C, CHO1, PHO81, HTD2, INO1, MHO1, OPI3, UPS2, TAG1, YHC1, PHO84, FOL1, PSD1, YIP3, HNT3, GAL4, SRO77, CDS1, NRG2

Microarray analysis - wt vs TF mutant (indirect evidence; Jesch 2005, PMID 15611057). Strain S288c. Condition: Exponential-phase cells cultivated in complete synthetic medium. Genes positively regulated (7):
AMS1, DOG1, MNN4, MCD4, ATG17, ERO1, SIL1

lacZ - wt vs TF mutant (indirect evidence; Hoppen 2005, PMID 16034810). Strain KHY6. Condition: Depressing conditions: 5 microM . inositol +5 microM choline. Genes negatively regulated (2):
OLE1, URA7

lacZ - wt vs TF mutant (indirect evidence; Hoppen 2005, PMID 16034810). Strain KHY6. Condition: Repressing conditions: 200 microM inositol +2mM choline. Genes negatively regulated (3):
OLE1, VHT1, URA7

lacZ - wt vs TF mutant (indirect evidence; Hoppen 2005, PMID 16034810). Strain KHY6. Condition: Depressing conditions: 5 microM . inositol +5 microM choline. Genes positively regulated (8):
VHT1, ARG4, ERG20, INO1, URA8, FAR8, RSF1, GPD2

lacZ - wt vs TF mutant (indirect evidence; Hoppen 2005, PMID 16034810). Strain KHY6. Condition: Repressing conditions: 200 microM inositol +2mM choline. Genes positively regulated (7):
ARG4, ERG20, INO1, URA8, FAR8, RSF1, GPD2

BETA-galactosidase (WT vs TF mutant) (indirect evidence; Hoppen 2005, PMID 16034810). Strain KHY6. Condition: Depressing conditions: 5 microM . inositol +5 microM choline. Genes negatively regulated (5):
ARG4, ERG20, INO1, URA8, RSF1

BETA-galactosidase (WT vs TF mutant) (indirect evidence; Hoppen 2005, PMID 16034810). Strain KHY6. Condition: Repressing conditions: 200 microM inositol +2mM choline. Genes negatively regulated (7):
ARG4, ERG20, INO1, URA8, FAR8, RSF1, GPD2

Northern blot - wt vs TF mutant (indirect evidence; Reynolds 2006, PMID 16896211). Strain S288c. Condition: Solid growth medium. Genes positively regulated (1):
FLO11

lacZ - wt vs TF mutant (indirect evidence; Soto 2008, PMID 18276583). Strain S288c. Condition: basal conditions (synthetic medium). Genes negatively regulated (1):
CKI1

Microarray analysis - wt vs TF mutant (indirect evidence; Nunez 2008, PMID 18842580). Strain DL455. Condition: 75 microm inositol medium (0 h) and shifted to 1 mm choline medium for 3.5 h. Genes negatively regulated (29):
YDL124W, SNF11, INO2, YDR124W, SAC6, STB3, ITR1, SAH1, ACA1, CHO2, OPI1, HTD2, ERG20, INO1, SNA3, OPI3, CKI1, NIT3, ATM1, YMR316C-A, YMR317W, YNL171C, YIP3, YNL043C, PBI2,
HMS1, YPR195C, NRG2, UBX6

RT-PCR - wt vs TF mutant (indirect evidence; Chavel 2010, PMID 20333241). Strain SIGMA1278b. Condition: wt vs DELTAopi1: total RNA was isolated from 25 ml cultures grown in YEP GAL for 8h. Genes positively regulated (1):
MSB2

RT-PCR - wt vs TF mutant (indirect evidence; Chavel 2010, PMID 20333241). Strain SIGMA1278b. Condition: wt vs DELTAopi1: total RNA was isolated from 25 ml cultures grown in YEP GAL for 8h. Genes negatively regulated (1):
FLO11

lacZ - wt vs TF mutant (indirect evidence; Young 2010, PMID 20798321). Strain S288c. Condition: Low pH. Genes negatively regulated (1):
PMA1

RT-PCR - wt vs TF mutant (indirect evidence; Hanscho 2012, PMID 22780918). Strain S288c. Condition: with inositol. Genes negatively regulated (1):
INO1

RT-PCR - wt vs TF mutant (indirect evidence; Hanscho 2012, PMID 22780918). Strain S288c. Condition: YPD medium; mid-log phase. Genes negatively regulated (1):
INO1

RT-PCR - wt vs TF mutant (indirect evidence; Gururaj 2013, PMID 23737533). Strain S288c. Condition: Inositol depletion. Genes negatively regulated (1):
INO1

lacZ - wt vs TF mutant (indirect evidence; Pascual 2013, PMID 24196957). Strain S288c. Condition: YEPD medium  or SC medium supp. with 2% glucose. Genes positively regulated (1):
PAH1

RT-PCR - wt vs TF mutant (indirect evidence; Chumnanpuen 2013, PMID 24456840). Strain S288c. Condition: Low glucose. Genes negatively regulated (2):
INO2, INO4

Northern blot - wt vs TF mutant (indirect evidence; Barajas 2014, PMID 25461533). Strain S288c. Condition: 2% gal SC + 10 microM inositol +  50 mM CuSO4. Genes negatively regulated (3):
CHO1, INO1, OPI3

mRNA amplification Wild-type vs TF deletion mutant (indirect evidence; Berterame 2016, PMID 26887851). Strain S288c. Condition: Exponential phase; pH 3. Genes negatively regulated (1):
HAC1

RT-PCR - wt vs TF mutant (indirect evidence; Chen 2016, PMID 27344573). Strain S288c. Condition: Corn hydrolysate medium. Genes negatively regulated (2):
ACC1, FAS2

RT-PCR - wt vs TF mutant (indirect evidence; Ye 2017, PMID 28366644). Strain CEN.PK. Condition: Cells grown to logarithmic phase in YPL medium (1% yeast extract, 2% peptone, 2% lactate). Genes negatively regulated (5):
CHO1, SAH1, CHO2, OPI3, PSD1

RT-PCR - wt vs TF mutant (indirect evidence; Gaspar 2017, PMID 28924045). Strain BY4742. Condition: WT and OPI1(ffat) mutant, with a mutation in the conserved FFAT motif, were grown to mid-log phase (30 .C) in medium containing inositol, transferred to inositol-free medium and incubated for 3 hours (measurements taken every hour). Genes negatively regulated (1):
INO1

RT-PCR - wt vs TF mutant (indirect evidence; Gaspar 2017, PMID 28924045). Strain BY4742. Condition: WT and OPI1(ffat) mutant, with a mutation in the conserved FFAT motif, were grown to mid-log phase (30 .C) in medium containing inositol and choline, transferred to inositol-free medium and incubated for 3 hours (measurements every hour). Genes negatively regulated (1):
INO1

Northern blot - wt vs TF mutant (indirect evidence; Bailis 1987, PMID 3031455). Strain S288c. Condition: inositol/choline derepressing conditions. Genes negatively regulated (1):
CHO1

BETA-galactosidase assay (indirect evidence; Ravi 2019, PMID 30879088). Strain BY4741. Condition: synthetic complete medium-Ura 30 .C for 4 h. Genes negatively regulated (1):
INO1

BETA-galactosidase assay (indirect evidence; Ravi 2019, PMID 30879088). Strain BY4741. Condition: synthetic complete medium-Ura with 75 microM inositol, 30 .C for 4 h. Genes negatively regulated (1):
INO1

RT-PCR - wt vs. TF mutant (indirect evidence; Vandermeulen 2022, PMID 34982769). Strain PC538. Condition: YPD  48h, 30. Genes positively regulated (2):
FLO11, SFG1

RT-PCR - wt vs. TF mutant (indirect evidence; Vandermeulen 2022, PMID 34982769). Strain PC538. Condition: YPGAL 48h, 30. Genes positively regulated (2):
FLO11, SFG1

lacZ - wt vs TF mutant (indirect evidence; Chidambaram 2022, PMID 35416329). Strain BY4741. Condition: SD medium. Genes negatively regulated (1):
OPI3

lacZ - wt vs TF mutant (indirect evidence; Chidambaram 2022, PMID 35416329). Strain BY4741. Condition: SD-Ura medium containing 2% glucose, mid-log phase. Genes negatively regulated (1):
OPI3

Beta-gal - wt vs TF mutant (indirect evidence; Chidambaram 2022, PMID 35416329). Strain BY4741. Condition: SD medium. Genes positively regulated (1):
OPI3

RT-PCR - wt vs TF mutant (indirect evidence; Fang 2022, PMID 35417718). Strain CEN.PK. Condition: YPL. Genes negatively regulated (5):
CHO1, INO1, OPI3, PSD1, CPT1

RT-PCR - wt vs TF mutant (indirect evidence; PMID 37440469). Strain BY4741. Condition: SC medium + inositol + MMS (genotoxic stress). Genes negatively regulated (1):
INO1

RT-PCR - wt vs TF mutant (indirect evidence; PMID 37440469). Strain BY4741. Condition: SC medium - inositol + MMS (genotoxic stress). Genes negatively regulated (1):
INO1

RT-PCR - wt vs TF mutant (indirect evidence; PMID 40229581). Strain CEN.PK. Condition: during Yeast Metabolic Cycle (cell cycle). Genes negatively regulated (6):
CHO2, EPT1, INO1, OPI3, PSD1, CPT1

RT-PCR - wt vs TF mutant (indirect evidence; PMID 40634329). Strain BY4741. Condition: SC medium + inositol. Genes negatively regulated (1):
INO1

RT-PCR - wt vs TF mutant (indirect evidence; PMID 40634329). Strain BY4741. Condition: SC medium + valproate (to induce inositol depletion). Genes negatively regulated (1):
INO1

Northern blot - wt vs TF mutant (indirect evidence; Lai 1994, PMID 8294482). Strain S288c. Condition: Inositol presence. Genes negatively regulated (1):
ITR1

Northern blot - wt vs TF mutant (indirect evidence; Jackson 1996, PMID 8614637). Strain S288c. Condition: Complete medium + 75mM inositol + 1mM choline. Genes negatively regulated (3):
CHO1, CHO2, OPI3

Northern blot - wt vs TF mutant (indirect evidence; Jackson 1996, PMID 8614637). Strain S288c. Condition: SC medium; mid-log phase. Genes negatively regulated (1):
INO1

lacZ - wt vs TF mutant (indirect evidence; Dzugasová 1998, PMID 9799363). Strain S288c. Condition: cells grown to mid log phase in synthetic medium with inositol / choline (repressing conditions). Genes negatively regulated (1):
PGS1

Microarray analysis - WT vs TF Deletion (indirect evidence; Reimand 2010, PMID 20385592). Strain BY4741; S288C; R1158. Condition: Standard YPD conditions Dataset ewxtracted from The Longhorn Array Database (LAD). Transcription factor gene deletion. Genes positively regulated (135):
YAL065C, FES1, OPY1, GPX2, YPD1, GLE1, GGC1, PCL2, YDL023C, SNQ2, GCV1, IPT1, DPB4, KIN1, UME6, YDR209C, HNT2, PHO8, TCA17, SMB1, YER079W, MDJ1, HIS2, MET10, SMC2,
QCR6, ERJ5, YGL230C, YGL132W, USE1, MCY1, CLC1, YGR219W, SLH1, CWC22, MUP3, SBP1, GOS1, YHL005C, ERG11, MSC7, CUP1-1, CUP1-2, CRP1, RPN10, AYR1, PEX2, ELO1, ASF1, MLO127,
NPA3, IME1, MRP8, CWP2, CWP1, MMO1, PHD1, UGP1, CAP1, MET14, MMP1, COX12, MLO50, SIC1, ICT1, RNH203, YLR179C, VTA1, CPR6, DCS1, ACO1, CAR2, LSM3, YLR460C, GTR1,
TSA1, YOX1, TAF11, CCS1, LAF1, HFD1, FDO1, DDR48, YMR173W-A, CLN1, TAF9, SCS7, PRE5, ZIM17, PCL1, PDR17, DUG3, YNL134C, YAF9, RAS2, TPM1, COX5A, IDH1, SOL1, ARC35,
AGA1, LYS9, DCP1, ZEO1, ATG19, PRE6, OPI10, CYT1, CDC21, SPR1, WTM2, WTM1, YOR263C, DSE3, MBF1, YOR331C, SNX3, OXR1, POS5, PRM4, ALD6, LGE1, SKS1, SWI1, CMR3,
YOP1, BRR1, TAZ1, YAR068W, MIX23, LAA2, ETR1, RFS1, MRX18, PRY1

Microarray analysis - WT vs TF Deletion (indirect evidence; Reimand 2010, PMID 20385592). Strain BY4741; S288C; R1158. Condition: Standard YPD conditions Dataset ewxtracted from The Longhorn Array Database (LAD). Transcription factor gene deletion. Genes negatively regulated (115):
EHT1, YBR178W, YBR220C, ELO2, BSC1, INO2, YDR124W, SAC6, VHS1, YDR274C, TLD1, ITR1, SAM2, CHO1, SAH1, ERG28, MET6, HNM1, OLE1, PEX31, KSS1, FHN1, GPC1, YGR151C, CHO2,
YGR176W, ATF2, YHB1, YGR259C, TNA1, NEM1, ARG4, HTD2, EPT1, SSL2, CAP2, YIR042C, NUC1, ATG36, ERG20, INO1, IRC9, YAK1, MHO1, OPI3, SOD1, XPT1, FAS1, TCD2, ECM9,
TRM2, SSL1, USB1, CKI1, TIS11, UPS2, DPH5, TAG1, IDP2, PEX13, CSC1, CQD2, LUG1, CSR1, ANY1, RSF1, YMR084W, FAA4, RIT1, ADE4, YMR315W, SIP3, FOL1, LAP3, YNL171C,
YNL170W, AAH1, AVT4, RHO2, YNL089C, AQR1, YIP3, YNL043C, ACC1, ARE2, BIO5, YNR071C, ZPS1, YOL153C, INO4, YOL107W, ITR2, IZH4, IZH2, YOR097C, AFI1, RET1, TPO4, MCH5, PDR10,
ATF1, YPL257W, FAS2, NOG1, KTR6, OAZ1, SSN3, VTC3, SPE3, DBF20, SRO77, CDS1, NET1, UBX6, YBR219C

Microarray analysis - wt vs TF mutant (indirect evidence; Hickman 2011, PMID 21900497). Strain S288c. Condition: YPD medium; mid-log phase. Genes negatively regulated (61):
YBR116C, ADH5, GLK1, FUS1, RTN2, KNH1, CTA1, TSA2, ITR1, SAM2, EMI2, HSP31, SIT1, FAA2, CHO1, HVG1, ICP55, FLO8, SPI1, STE2, MIG2, ARN2, ARN1, HXT5, CKA1,
INO1, CAL4, OPI3, XPT1, FRE2, STE3, TCD2, YLR419W, CAR2, RSF1, NDE1, DML1, GAD1, GOR1, SIP3, FOL1, ZWF1, YNL134C, YIP3, ENB1, ZPS1, ATG19, HSP10, HUA2, FRE3,
FIT2, FIT3, RPS9A, OAZ1, VTC3, PDH1, CUR1, ATP8, SRO77, UGA2, ZTA1

Microarray analysis - wt vs TF mutant (indirect evidence; Hickman 2011, PMID 21900497). Strain S288c. Condition: YPD medium; mid-log phase. Genes positively regulated (47):
HBT1, GLE1, INH1, RAD59, MRP10, SDH4, MSC2, HXT7, HXT6, LPP1, YEF1, MET6, AGX1, MET10, RRT6, YGL081W, OPI1, RRP3, DYS1, HXT4, RIX1, CSS1, YJL213W, MET3, MNN14,
MET5, MNN4, MDH1, UGP1, TRM2, TFS1, SAM1, PWP1, SYM1, YLR252W, GSY2, SEN15, RSN1, POR1, AGA1, HPF1, ZEO1, DCS2, NOP58, SAM3, MET16, PET9

RNA-seq analysis - WT vs TF Deletion (indirect evidence; Fang 2022, PMID 35417718). Strain CEN.PK. Condition: Yeast cells grown to log phase in YPL medium from 0.1 OD with switch to SL minimal medium for 1h. Transcription factor gene deletion. Genes negatively regulated (935):
PBY1, CMD1, YSA1, MUD1, CKS1, YBR137W, ATG42, ADH5, RTC2, ARA1, APD1, IFA38, POP7, PEX32, UMP1, EHT1, FZO1, GDT1, PGI1, KTR4, COS111, FTH1, NGR1, ATG12, PDB1,
OM14, THI2, DPB3, SAF1, SSH1, YBR287W, BSD2, PHO89, KAR4, PBN1, LRE1, EMC1, ATG22, MXR2, PGS1, YCL002C, RER1, RVS161, ADY2, CWH43, HSP30, PMP1, FEN2, RIM1, RBK1,
TVS1, CPR4, FUB1, CSM1, KIN82, COS7, GYP7, HBT1, SHR3, RTN2, MGT1, YDL199C, SNF3, NUS1, UFD2, VMA1, MRX19, ATG9, RPN5, ARF2, SRF1, STF1, VCX1, HNT1, TMA17,
PHO2, GET3, UBX3, NDE2, THI3, MDH3, RXT3, YET3, YDL057W, MCH1, KNH1, NPC2, FAD1, PRP11, MRX9, RTK1, RPN4, CDC7, TSC13, APC11, MAF1, SOK1, RAD28, PST2, DBF4,
CDC34, UBC5, FMP16, SED1, AFR1, BMH2, TVP15, ALT2, TRM1, DPB4, INO2, YDR124W, SAC6, MRX16, EKI1, SEC5, CDC37, STB3, ARG82, UBC1, UPS3, CBS2, VPS64, SPC19, RAV2,
MSC2, UME6, MSS4, SPR28, RTN1, PEX5, BTT1, CTA1, YDR262W, CCC2, GLO2, PMP3, MGP12, DPL1, PFU1, PMT7, GIC2, PIB1, OMS1, YFT2, PEX3, UBX5, YDR338C, HXT7, HXT6,
HXT3, ATP22, YPQ2, YPR1, FRQ1, SDH6, ATO3, RPB7, SIZ1, SIP1, DYN2, GPI17, APT2, NHX1, HEH2, MFA1, DIG2, PHO8, KRE2, VPS60, ITR1, SEC20, LCD1, SPG3, PSP1,
GRX2, SLF1, SNA2, CAB1, YEL073C, HPA3, SDD1, YEF1, VMA3, UBC8, GLC3, FMP52, NTF2, YER010C, HEM14, BUD25, FAA2, SBH2, SRB4, PRO3, YAT2, CHO1, CHZ1, GLN3, SAH1,
CAJ1, ISD11, RRT13, MOT2, PTP3, ICP55, YER079W, AIM9, SBH1, DOT6, RAD51, SHC1, YER121W, YCK3, GLC7, GDI1, RTR1, MAG1, UBP5, SPI1, BCK2, DMC1, OTU1, FET5, STE2,
EPL1, HSP12, SEC4, YFR006W, GSY1, IRC6, HXK1, DOC1, CSE1, EMC4, SHE10, VID30, POX1, ATG1, YGL176C, PMR1, YIP5, AIM14, AMS1, PEX14, FLC3, PCL10, GPG1, CDC20, SNF4,
GUP1, YGL081W, MPC1, HNM1, MPS2, PKP2, RAD6, OCH1, AGA2, MPO1, BRP1, COG7, CDH1, ERP6, STF2, NMA2, YGR016W, MTL1, THG1, YGR025W, YGR026W, TIM21, ACB1, ORM1, NQM1,
RME1, YGR045C, TAM41, FMP48, MCO32, SPR3, VOA1, CLD1, YGR111W, YGR117C, YGR127W, FHN1, PHB1, PRE9, SKN1, THI4, ECL1, GPC1, CCM1, CHO2, FYV8, YGR201C, TRX2, GPI1, AMA1,
BNS1, NAS6, SPG1, YGR237C, MPC3, GND2, YOR1, BGL2, ERV29, SBP1, GUT1, OCA5, RIM4, SPO11, YHL017W, LEU5, NEM1, STP2, YSC83, ARG4, DAP2, YHR033W, NEL1, HTD2, IRE1,
LRP1, HXT5, BIG1, GRE3, TRR2, DMA1, COX23, EPT1, ECM14, IGO2, SPL2, ARO9, YHR138C, SPS100, YHR139C-A, YHR140W, CHS7, CRP1, PEX28, MTC6, SPO12, PEX18, YAP1801, CDC23, ATG7,
SVP26, EGD2, NVJ1, SMN1, CRG1, IMA3, CSS1, POT1, TPM2, OM45, AYR1, QDR1, PRM5, SEC24, FYV10, ICE2, AIM19, CAB2, PCI8, RGI2, PIG2, APQ12, TED1, BCY1, ULP2,
SSM4, EMC5, MNT3, NAS2, EPS1, SGN1, YIR016W, SEC11, HYR1, IMA5, ATG27, KRE9, SET2, ERG20, YJL163C, FBP26, INO1, DAS1, IDS2, TIM17, GLG2, YJL132W, PHO86, GSM1, RNR2,
TPH3, SYS1, OST1, APL1, MHO1, SPC1, CAL4, PEX39, GPI14, MDE1, BNA1, HUL4, MLO127, VPS55, OSM1, YJR056C, OPI3, MOG1, EAF6, TMH11, EMC2, IME1, YJR096W, YUH1, ADO1,
YJR115W, STE24, IBA57, VPS70, XPT1, TTI2, AAD10, YKL222C, MCH2, COS9, JEN1, YKT6, HYM1, PXA2, FAT3, FAS1, STE3, ZRT3, NNK1, PIR3, YKL162C, KDX1, DBR1, SDH3, TGL1,
AAT1, GFA1, YPF1, MBR1, YKL091C, PSG1, YNK1, YET1, NUP120, NFU1, TUL1, YKL033W-A, TFA1, TCD2, GPX1, SPT23, PUT3, ARC19, BYE1, DID4, ECM9, YKR005C, MRPL13, RSC4, FOX2,
TOF2, HEL1, SPO14, GAP1, UTH1, FMP46, HFL1, RHO4, OAF3, CCP1, GPT2, YKR075C, SRL3, ESL2, COF1, RNP1, GPI13, POM33, BPT1, YLR001C, SSL1, NSE1, PSR2, SNF7, SMF3,
TRX1, FRE8, SPC3, MEF1, EMP46, GAA1, ALT1, GEP5, NYV1, YLR108C, AVL9, CLF1, YPS1, USB1, CKI1, PDC5, RRN5, GID11, PCD1, YLR152C, ACS2, ASP3-3, SHH4, SEC10, UPS2,
DPH5, TAG1, VTA1, MMR1, PEX13, COQ9, MSC3, CSC1, SYM1, CQD2, NDL1, GSY2, RPS28B, NEJ1, BOP2, PIG1, ECI1, MEC3, YLR297W, YHC1, CDA1, CDC25, ATG39, TMA10, RPL26A,
YLR345W, CIS1, LUG1, BUD8, ATG33, DCR2, ARC18, VID22, SEI1, CTR3, INA1, PUN1, VPS36, ECM30, RPS1A, HMG2, YML131W, MSC1, CYB2, YML053C, GSF2, CAT2, VPS71, YMD8, RCF1,
USA1, TSA1, PPZ1, ERG6, GIS4, TRM12, GLO1, YML003W, ANY1, HXT2, SEC59, SPO20, PEX9, STB4, FAR8, RSF1, EIS1, RCH1, MIH1, STB2, ABF2, NAM7, YMR084W, YMR085W, YMR090W,
YMR099C, MUB1, SRT1, YMR103C, YPK2, SPG4, HFD1, SHH3, ASI1, STO1, RIM11, RPS16A, LDO45, LDO16, YIM1, YMR155W, TPP1, YMR158C-A, ALD3, PAI3, SIP18, YMR181C, SPG5, VTI1, YMR206W,
MGL2, DML1, RNA1, DFG5, ZRC1, FAA4, URA10, RIT1, HER2, PRC1, YME2, ADH2, UBP15, GLC8, TGL3, SNO4, ERR3, COS1, MCK1, RIM21, BOR1, ALP1, IST1, SIP3, LAP3,
JJJ1, PEX17, NNR1, SLZ1, YNL195C, YNL194C, YNL193W, SRP1, UBP10, NPR1, PSD1, YNL165W, IBD2, NSG2, PGA2, ALF1, LSM7, YNL146W, MFA2, MPF1, FYV6, CPT1, NRK1, TEP1, ESBP6,
YNL115C, INP52, AVT4, PHO23, YNL092W, RHO2, YNL058C, ALG11, LAP2, YIP3, PBI2, HEF3, SPO1, IDP3, ASI3, ACC1, ARE2, MPP6, ALG12, SOL1, ARC35, HOL1, YNR061C, YNR064C, ZPS1,
GRE2, PEX11, GAS4, YOL131W, VPS68, YGK3, HRP1, SMF1, MCH4, INO4, YOL107W, WSC3, PKH2, HAL9, DUF1, PHM7, ATG34, IRA2, INP54, YOL057W, DDR2, RRT8, PSK2, PEX15, YOL036W,
MDM38, LAG2, YOL024W, HRD1, PLB3, ALG6, SLG1, TIR4, AUS1, RTS1, YOR015W, ERP4, YOR019W, CKB2, GLO4, TMC1, CKA2, GYP1, RTS2, BUD21, TCB1, YVC1, YOR097C, KTR1, AZF1,
RTC5, PFY1, LSC1, ATG40, PDR5, PNS1, YRR1, GET4, ALE1, HEM15, MPC54, GAC1, SYC1, DCI1, PTP2, AIM41, RPL33B, YOR238W, ESA1, DGA1, TUM1, TRE2, HNT3, RBL2, VPH1,
HUA2, RDL1, MUM3, FAA1, FRT1, PDR10, REV1, PUT4, MNE1, MSC6, GDS1, PIP2, YOR365C, SCP1, FDH1, HSP33, ERR1, ERR2, HSP32, ATP15, PLC1, YPL257W, SSO1, FAS2, PGC1,
YIG1, CSM4, ETL1, OXR1, RSA1, PRM3, MF(ALPHA)1, UIP4, SET6, YPL162C, PRM4, PEP4, PXA1, FRK1, ISU1, COX11, KAP120, RNY1, DBP1, YPL113C, CQD1, SEC62, SSU1, BTS1, GRX5,
SUR1, KTR6, OAZ1, SSN3, TAF3, RET3, NCR1, LSP1, ULA1, HAT1, CIT3, PDH1, ICL2, HAA1, ATH1, PUF2, MCM16, JID1, SPE3, YPR078C, MDM36, TMH18, YPR099C, MRPL51, RGC1,
MSS18, TAZ1, YPR147C, NCE102, SUE1, TPO3, GPH1, RHO1, SMX3, BDH2, GPB2, ACS1, AIM2, FRT2, SAW1, TPD3, FUN14, UIP3, SRO77, SFT2, HOI1, CDC27, ATG8, UBP13, PRX1,
PTC3, SEC17, MOH1, RRT1, ECM15, UGA2, GAL7, GAL10, ETR1, YBR027C, CDS1, RKM3, PDX3, QDR3, GIP1, YBR053C, MRX18, MUM2, UBP14, TSC3, YBR071W, HSP26, ECM8, YBR085C-A, IST2,
KHA1, TOK1, GWT1, SIP4, ALY2, IKS1, TDH1, MTR4, UBX6, LOH1, IRC18, SNX4, KAR2, YCR024C-B, YER078W-A, YGL007C-A, YLR264C-A, DPA10, YML100W-A, GIP2, YMR175W-A, DGR1, MIP6, MCO10, YPL119C-A,
AAP1, SUS1, YHR214C-D, YNCE0013W, COX26, YCL048W-A, DPC7, YPR170W-B, YKL104W-A, YLR379W-A

RNA-seq analysis - WT vs TF Deletion (indirect evidence; Fang 2022, PMID 35417718). Strain CEN.PK. Condition: Yeast cells grown to log phase in YPL medium from 0.1 OD with switch to SL minimal medium for 1h. Transcription factor gene deletion in a Δset2 strain. Genes negatively regulated (1065):
PBY1, YBR096W, FES1, SND3, CMD1, YSA1, MUD1, ATG14, YBR137W, YBR138C, SUP45, ADH5, APD1, RPB5, IFA38, YSY6, ARL1, POP7, PEX32, SEC66, EHT1, RPS6B, PCH2, GDT1, PGI1,
KTR4, DER1, FTH1, YBR209W, YBR242W, SRB6, RIB5, POP4, YBR259W, DPB3, FYV5, KAR4, ATG22, GRX1, MXR2, YCL002C, RER1, YCL001W-B, RVS161, SRD1, PET18, MAK31, HSP30, PMP1, RIM1,
RPS14A, BPH1, TAH1, CPR4, FUB1, AHC2, CSM1, YCR090C, HMRA1, GIT1, COS7, SOR2, OST4, YDL218W, NOP6, SHR3, RTN2, MGT1, NUS1, ARF1, RPL35A, RPL41A, INH1, FAP7, MSH5,
RPN5, ARF2, RPL35B, RDI1, RPL41B, STF1, HNT1, EXP1, TMA17, QRI1, GET3, SRP14, YDL085C-A, RPP1A, RPL31A, YET3, COX9, PEX19, RPS29B, MCH1, LHP1, KNH1, PRP11, GPM2, CDC7,
YDL009C, APC11, ATP16, NHP10, RMD1, YRB1, DAD1, GCV1, SES1, RAD28, MIX14, PST2, HEM13, RPC11, TPI1, DET1, PST1, EMC10, UBC5, AIM7, RPS13, FMP16, PAA1, PPH3, PET100,
TFB5, RRP8, SSS1, UBC13, TVP15, ARX1, APC4, DPB4, INO2, YDR124W, ECM18, MTQ2, EKI1, KGD2, TAF10, CDC37, ARG82, UBC1, SDH4, CSN9, SCC2, UPS3, CAB5, SPC19, GCD6,
SPR28, HTA1, ADK1, YDR248C, BTT1, SWM1, CIA1, GLO2, DON1, PMP3, RNH202, DPP1, MGP12, CPR5, SRB7, GIC2, SSF2, PIB1, DAD4, TIM11, PEP7, MRX8, HXT7, HXT6, HXT3,
SVF1, YPQ2, TRR1, CNL1, BCP1, SEM1, VPS74, FRQ1, PHO92, ATP17, LSM6, SDH6, NKP1, NCB2, HPT1, DIT1, DYN2, RPN9, APT2, RPS17B, RPS18A, TSA2, GUK1, HEH2, MFA1,
RMT2, TLG1, SDC1, RPL27B, SNM1, DIG2, CWC21, VPS60, ITR1, LCD1, SAM2, SMT3, SDH7, EMI1, GRX2, YDR514C, SLF1, FPR2, URC2, CAB1, KRE28, HSP31, YEL073C, HPA3, SOM1,
PCM1, SDD1, VMA8, YEF1, UTR2, VMA3, PMP2, UBC8, GCN4, GIM4, IRC22, NOP16, FMP52, TMA20, NTF2, YER010C, PRE1, PRO3, CHO1, CHZ1, YPT31, PHM8, SAH1, ERG28, GPP2,
TDA2, RPS24A, YOS1, MRX1, ICP55, SBH1, SHC1, SSA4, RPL23B, NSA2, LCP5, RTR1, MAG1, GCG1, DMC1, YER186C, COS4, FMP32, FET5, STE2, SMX2, GNA1, HSP12, SMC1, SEC4,
MSH4, LOC1, YFR006W, GSY1, RPL29, QCR6, IRC6, KGD4, RPN12, HXK1, DOC1, YGL230C, SHE10, NIF3, BOL2, EMP24, COX4, YGL185C, YGL176C, YIP5, YGL159W, MRM2, GPG1, SNF4, MMS2,
YGL081W, KXD1, HNM1, DUO1, RAD6, OLE1, ERV14, ALG13, AGA2, RPL24A, CGR1, GET1, COG7, STF2, YGR016W, YGR017W, YGR018C, VMA7, THG1, YGR026W, RPS25A, POP6, TIM21, ACB1, ORM1,
KSS1, RME1, YGR045C, SPR3, RPL11B, NNF2, RRP46, NOP7, VMA21, VOA1, CLB1, YGR111W, RPS23A, PPT1, YGR127W, SYF2, FHN1, PHB1, PRE9, BTN2, THI4, ENP2, ECL1, GPC1, CHO2,
PEX35, RNR4, HGH1, TRX2, PET54, BNS1, NAS6, YHB1, MIC26, BRF1, SAY1, RTT102, SCW4, BGL2, ERV29, BIO2, COS6, YHL042W, EFM1, WSC4, SPO11, YHL017W, PRS3, RPL14B, NEM1,
TIM10, ARG4, RPS27B, NEL1, VMA10, FSH1, COX6, SSF1, HTD2, NMD2, LRP1, RPF1, YNG2, BIG1, LSM12, CIA2, EPT1, IGO2, YHR138C, YHR139C-A, YHR140W, RPL42B, CHS7, RPC10, SPO12,
SOL3, CDC23, NMD3, ATG7, SVP26, EGD2, UTP9, CRG1, CSS1, RPL40A, REV7, TPM2, RPL16A, MET18, RRT14, AYR1, RHO3, PRM5, SDP1, COX5B, YIL089W, CAB2, SPO22, HOP1, PCI8,
RPS24B, FIS1, EFM4, RGI2, RPL34B, MMF1, PIG2, APQ12, TED1, EMC5, HIS6, FAF1, SNL1, YIL014C-A, TIR3, URM1, NAS2, BET1, YIL001W, YIR016W, SEC11, HYR1, RPL39, PFD1, ATG27,
RFA3, FAR1, INO1, SNA3, RPA34, RPB4, TIF2, GLG2, RPS21B, YJL132W, GSM1, YJL028W, RNR2, SYS1, COX16, PRE3, MRX12, POL31, MHO1, SPC1, CAL4, PEX39, MDE1, BNA1, CPR7,
OSM1, CDC8, RPA12, YAE1, HAM1, OPI3, MOG1, EAF6, TMH11, EMC2, IME1, RPL43B, YJR096W, JJJ3, YUH1, AIM25, VPS25, SOD1, ADO1, ILM1, RPS5, XPT1, TIM8, IPA1, MGM101,
AAD10, SOR1, YKL222C, MCH2, YKT6, FAS1, STE3, MRPL38, PIR3, ELF1, SRP102, RPC25, SDH3, OCT1, SHE2, VPH2, KTI12, YKL107W, GFA1, CWP2, SRX1, MDH1, PSG1, AAN1, YKL069W,
YNK1, YET1, FBA1, TMA19, MDM35, CSE4, VPS24, NFU1, YKL033W-A, TCD2, GPX1, MAK11, ATP7, ARC19, MRT4, LAC1, DID4, OSH6, ECM9, YKR005C, VPS51, NTR2, DID2, UTH1, RPS21A,
OAF3, BET3, DRE2, VPS501, SRL3, RPL40B, COF1, LDB18, RPL8B, UBI4, HSP104, EMC6, CMS1, NSE1, RLP24, TEN1, MEU1, SNF7, YLR031W, COX12, TRX1, EMA19, FCF2, OSW2, SND2,
EMP46, SMC4, GAA1, NYV1, REX3, YLR108C, AHP1, AVL9, TML25, USB1, CKI1, RRN5, PUT1, SMD3, ACS2, RPS31, UPS2, APS1, DPH5, TAG1, PEX13, YKE2, ATG38, CPR6, CDC42,
CSC1, GPN3, SSP120, SYM1, CQD2, NDL1, VPS63, TMA7, RPS28B, NEJ1, SEC22, MCM5, DBP9, RPS30A, MEC3, COQ11, SEC72, ATP14, YHC1, HRI1, UBC12, CDA1, CDC25, ATG39, BUD6,
RPL38, RPS25B, RPL26A, CIS1, NIT3, YLR363W-A, RPS22B, ARC18, COX8, SEI1, BLS1, CTR3, PUN1, RPN13, ATG17, SPP382, CNA1, TSR2, CAR2, LSM3, RPS1A, VMA6, HMG2, MSC1, ERG13,
PGA3, GTR1, COQ5, YML108W, URA5, TAF13, GIM5, ATP18, ERV41, SPC2, VPS71, RCF1, TSA1, RPS17A, APT1, ERV25, MRPL39, GLO1, YPT7, BUD22, ERG5, SPO20, FAR8, RSF1, YET2,
AAC1, TVP18, ABF2, IRC21, SDD2, VPS20, YMR085W, YMR090W, SNZ1, YMR099C, MUB1, SRT1, SPG4, SHH3, REC114, CIN4, RPL13B, RPS16A, YMR158C-A, PAI3, SIP18, RTP1, VTI1, ERG2, DML1,
RPS10B, TRI1, RNA1, YHM2, COA6, MLO1, COX7, TIF11, CUE1, URA10, AEP2, RIT1, ABZ2, GOT1, JNM1, LIP1, DYN3, GLC8, SNO4, COS1, ABH1, HCH1, SEC2, ALP1, IST1,
PDR17, ATX1, SIP3, GIS2, RPA49, VPS75, SUI1, PDR16, JJJ1, SSU72, PEX17, MRX7, YNL208W, RTT106, SLZ1, RPS3, NOP13, PSD1, IBD2, RPL42A, NSG2, CUZ1, PGA2, ALF1, LSM7,
MFA2, AAH1, FPR1, FYV6, CPT1, NRK1, TEP1, RPC19, DBP2, CYB5, NOP15, AVT4, YNL092W, RHO2, TPM1, TOM7, YDJ1, OCA2, COG5, ALG11, YIP3, GPI15, SIW14, PBI2, PYP1,
SIS1, DOM34, CIT1, RPC34, ACC1, RCF2, ARE2, YNR021W, MPP6, HUB1, SOL1, EGO4, MVD1, YNR061C, YNR064C, CSS3, ZPS1, YOL131W, VPS68, YGK3, RPL25, SMF1, ZEO1, INO4, YOL107W,
TPT1, MHF1, ATG34, IRA2, ATP19, YOL057W, AIM39, PSK2, PRE6, HTZ1, RPB11, IZH2, ALG6, SGT2, AUS1, YOR015W, ERP4, HSP10, SFM1, CKB2, IRC23, CKA2, YOR062C, YNG1, SGO1,
UFE1, RTS2, BUD21, YVC1, VPS21, ARF3, YOR097C, OST2, RTC5, PFY1, PNO1, SPP2, ATG40, DDP1, GET4, RPS28A, ALE1, MPC54, SYC1, RPS30B, YOR186W, PEX27, LIP5, RPB10, STE4,
AIM41, RPL33B, YOR238W, PUS7, DGA1, TUM1, TMA16, NAT5, SEC63, CDC31, RPN8, GPN2, RBL2, VPH1, MOD5, CAF20, HEM4, RFM1, PLP2, YOR283W, HUA2, RDL1, RDL2, MPD1, YOR289W,
MBF1, SFG1, HSH49, GNT1, PDR10, ALA1, YOR338W, REV1, GDS1, SCP1, RPS12, FDH1, HSP33, HSP32, ATP15, YAR1, SUI3, VMA11, FAS2, RPL1A, SAR1, NIP7, PGC1, OXR1, DDC1,
PRM3, MF(ALPHA)1, UIP4, NIP100, DAP1, PRM4, PPT2, NOP53, RPL33A, RNY1, IDI1, YPL113C, PNG1, SEC62, ATP4, BTS1, GRX5, KTR6, OAZ1, ELC1, RMI1, ULP1, TAF3, RET3, ULA1,
SNF8, PDH1, REC8, ATP20, MCM16, MAK3, NHP6A, JID1, FCY1, SPE3, LTP1, GRS2, DIB1, TMH18, YPR099C, MRPL51, RPL11A, YTH1, RPS23B, MSS18, KAR3, YPR148C, NCE102, SUE1, CUR1,
